RHEA:25936: quinoline 2-oxidoreductase

Enzyme classification: EC 1.3.99.17, quinoline 2-oxidoreductase
Equation: 8-methylquinoline + A + H2O = 8-methylquinolin-2(1H)-one + AH2
Left side:
- 8-methylquinoline: CHEBI:48984; formula C10H9N, charge 0; SMILES Cc1cccc2cccnc12
- A [hydrogen acceptor]: CHEBI:13193; formula R, charge 0; SMILES *
- H2O [water]: CHEBI:15377; formula H2O, charge 0; SMILES O
Right side:
- 8-methylquinolin-2(1H)-one: CHEBI:48989; formula C10H9NO, charge 0; SMILES Cc1cccc2ccc(=O)[nH]c12
- AH2 [hydrogen donor]: CHEBI:17499; formula H2R, charge 0; SMILES [H]*[H]
Reaction SMILES (left to right): CC1=CC=CC2=C1/N=C\C=C/2.*.[H]O[H]>>CC1=CC=CC2=C1NC(=O)/C=C\2.[H]*[H]
Status: approved, chemically balanced.
Cross-references: MetaCyc RXN-14156

Literature: PMID:2090161
